SynGO synapse annotation of Rpl8
GO-CAM causal activity model. Organism: Mus musculus.
Rationale: The supplemental table S1 contains proteins identified in the PSD preparation (Synaptic junctional protein preparation). For proteins coming from datasets derived from PSD (detergent-resistant synaptic junctions) preparations without defined selection / enrichment of the pre- or postsynaptic compartment we cannot assign these proteins to excitatory and/or inhibitory nor to the presynapse or / and postsynapse without further information.. Experimental description: Briefly adult mouse brains (2-16 months, 20 animals, 10 g wet weight) were homogenized ... p. 915
Gene products: Rpl8

Annotated activities:
1. activity of Rpl8 [cell fractionation, mass spectrometry: PMID 16452087]
   occurs in: synapse (part of brain) [PMID 16452087]